Pathway figure: Toxoplasma acquires fatty acids through a complex network of synthesis and uptake
Paper: Apicoplast and Endoplasmic Reticulum Cooperate in Fatty Acid Biosynthesis in Apicomplexan Parasite Toxoplasma gondii. Srinivasan Ramakrishnan, et al. J Biol Chem. 2012 Feb 10;287(7):4957-4971. PMC3281623, F9
Candidate Homo sapiens genes, from OCR of the figure and alias matching: ELOA, ELOB, ELOC, DES

Caption: Toxoplasma acquires fatty acids through a complex network of synthesis and uptake. A, T. gondii (pink) is an intracellular pathogen capable of fatty acid and lipid salvage from the host cell (blue). This process can intersect host cell import as well as synthesis routes. B, in addition, the parasite harbors three fatty acid synthesis pathways that are localized to different cellular compartments. C, apicoplast (green)-localized FASII pathway produces significant amounts of myristic and palmitic acid in addition to lipoic acid relying on cytoplasmic glycolysis for precursors. E, Toxoplasma also maintains an ER-associated elongase system that synthesizes very long chain monounsaturated fatty acids, subsequently using the activity of ELO-B and ELO-C. D, T. gondii FASI remains largely uncharacterized. Its stage-specific expression pattern and localization are not established. It is also unclear whether this megasynthase synthesizes fatty acids de novo like the FASI of humans or acts as an elongase for saturated fatty acids, as demonstrated for the FASI of C. parvum. Major products are highlighted in red. Des, desaturase; PEP, phosphoenolpyruvate; Mal, malonate; Ac, acetate; vlcFA, very long chain fatty acids.
